Pathway figure: Role of miRNA in the antigen cross presentation pathway
Paper: Regulatory role of microRNA in mesenteric lymph nodes after Salmonella Typhimurium infection. Juber Herrera-Uribe, et al. Vet Res. 2018;49:9. PMC5796392, F6
Candidate Homo sapiens genes, from OCR of the figure and alias matching: STAT1, NLRC5, PDIA3, PSMB10, PSMB9, PSMB8, HSPA8
Candidate Mus musculus genes, from OCR of the figure and alias matching: Stat1, Nlrc5, Pdia3, Psmb10, Psmb9, Psmb8, Hspa8

Caption: Role of miRNA in the antigen cross presentation pathway. Diagram showing how miR-451a, miR-125a/b, miR-130, miR-148a/b and miR-1 modulate various targets involved in antigenic presentation MHC-I and MHC-II in mesenteric lymph nodes during Salmonella Typhimurium infection.
